Pathway figure: Molecular pathways underlying homotypic circulating tumor cell (CTC) cluster formation
Paper: Better together: circulating tumor cell clustering in metastatic cancer. Emma Schuster, et al. Trends Cancer. ;7(11):1020-1032. PMC8541931, F2
Text mining of the figure suggests these Homo sapiens genes: CDK6, HIF1A, PAK2, ICAM1, EGFR, CD44

Caption: Schematic illustration of representative pathways mediating cell adhesion and junction molecules, including (1) intercellular adhesion molecule 1 (ICAM1)-mediated cell adhesion and downstream upregulation of CDK6 and hypoxia-inducible factor 1α (HIF-1α); (2) CD44–CD44 homophilic interactions and downstream p21-activated kinase 2 (PAK2) pathway, which is facilitated by epidermal growth factor receptor (EGFR); (3) and plakoglobin-mediated signaling pathways and possible crosstalk between CD44 and plakoglobin.
